A logical model

- p70s6_1: symbol S_14; in cytosol; initial 0; levels 0-1. Phosphorylation of several S/T residues (S404, S411, S418, S424, T421) in the C-terminal autoinhibitory domain of p70s6 leads to a conformational change that enables the phosphorylation of the catalytic sites T389 and S229 [3]. Both JNK and ERK1/2 are able to phosphorylate the autoinhibitor
- mlk3: symbol S_15; in cytosol; initial 0; levels 0-1. Mitogen-activated protein kinase kinase kinase 11 UniProt ID: Q16584
- endocyt_degrad: symbol S_16; in cytosol; initial 0; levels 0-1. Symbolizes endocytosis/degradation of the receptors [1].
- pak1: symbol S_18; in cytosol; initial 0; levels 0-1. P21/cdc42/Rac-1 activated kinase UniProt ID: Q13153 Gene Name: PAK1 Gene ID: 5058
- mk2: symbol S_19; in cytosol; initial 0; levels 0-1. Mitogen-activated protein kinase-activated protein kinase 2 [Homo sapiens (human)]
- raccdc42: symbol S_20; in cytosol; initial 0; levels 0-1. Cell division control protein 42 homolog Also known as: G25K GTP-binding protein UniProt ID: P60953
- vav2: symbol S_21; in cytosol; initial 0; levels 0-1. Guanine nucleotide exchange factor VAV2 Uniprot ID: P52735 Gene Name: VAV2 Gene ID: 7410
- tsc1_tsc2: symbol S_22; in cytosol; initial 0; levels 0-1. Represents Tuberous sclerosis complex 1 and 2 [1]: Hamatin UniProt ID: Q92574 Gene Name: TSC1
- shc: symbol S_25; in cytosol; initial 0; levels 0-1. Src homology 2 domain containing transforming protein 1 UniProt ID:P29353 Gene Name: SHC1 Gene ID: 6464
- ras: symbol S_27; in cytosol; initial 0; levels 0-1. Ras-like Protein UniProt Accession ID: P0CQ42
- pro_apoptotic: symbol S_28; in cytosol; initial 0; levels 0-1. Symbolizes the pro-apoptotic effect of BAD [1].
- rab5a: symbol S_29; in cytosol; initial 0; levels 0-1. Ras-related protein Rab-5A UniProt ID: P20339 Gene Name: RAB5A NCBI Gene ID: 5868
- p70s6_2: symbol S_30; in cytosol; initial 0; levels 0-1. Phosphorylated at the catalytic T389 and S229 [1]. Ribosomal protein S6 kinase, 70kDa polypeptide 1
- shp1d: symbol S_32; in cytosol; initial 0; levels 0-1. Dummy species of shp1 [1].
- ap1: symbol S_33; in cytosol; initial 0; levels 0-1. UniProt ID: P05412
- mtor_rap: symbol S_35; in cytosol; initial 0; levels 0-1. Complex of mTOR and RPTOR [1]. Mechanistic target of rapamycin (serine/threonine kinase) UniProt ID: P42345
- creb: symbol S_36; in cytosol; initial 0; levels 0-1. cAMP responsive element binding protein 1 Cyclic AMP-responsive element-binding protein 1 UniProt ID: P16220 Gene Name: CREB1
- sos1: symbol S_37; in cytosol; initial 0; levels 0-1. Son of sevenless homolog 1 UniProt ID: Q07889 Gene Name: SOS1 Gene ID: 6654
- p38: symbol S_38; in cytosol; initial 0; levels 0-1. Mitogen-activated protein kinase 14 UniProt ID: Q16539
- gab1: symbol S_39; in cytosol; initial 0; levels 0-1. GRB2-associated binding protein 1 UniProt ID: Q13480
- ship2d: symbol S_40; in cytosol; initial 0; levels 0-1. Dummy species for ship2 [1]: Inositol polyphosphate phosphatase-like 1 UniProt ID: O15357 Gene Name: INPPL1 Gene ID: 36
- pip3: symbol S_41; in cytosol; initial 0; levels 0-1. Phosphatidylinositol Triphosphate PubChem ID:
- mkk7: symbol S_42; in cytosol; initial 0; levels 0-1. Mitogen-activated protein kinase kinase 7 UniProt ID: O14733
- stat5: symbol S_44; in cytosol; initial 0; levels 0-1. Signal transducer and activator of transcription 5 Gene Name: STAT5 Gene ID: 100135887 The term "stat5" is typically inclusive of the two
- cmyc: symbol S_47; in cytosol; initial 0; levels 0-1. v-myc avian myelocytomatosis viral oncogene homolog UniProt ID:P01106
- erbb24: symbol S_48; in cytosol; initial 0; levels 0-1. Heterodimer composed of ErbB2-and ErbB4-receptor [1]: Receptor tyrosine-protein kinase erbB-2
- raf1: symbol S_49; in cytosol; initial 0; levels 0-1. v-Raf-1 murine leukemia viral oncogene homolog 1 UniProt ID: P04049 Gene Name: RAF1 Gene ID: 5894
- p90rskerk12d: symbol S_50; in cytosol; initial 0; levels 0-1. Combined dummy species for p90Rsk and Erk1/2 [1]. Ribosomal protein S6 kinase, 90kDa polypeptide 1 Uniprot ID: Q9UK32 Gene
- pi3k: symbol S_52; in cytosol; initial 0; levels 0-1. Phosphatidylinositol-4,5-bisphosphate 3-kinase, catalytic subunit alpha [Homo sapiens(human)]
- erbb34: symbol S_53; in cytosol; initial 0; levels 0-1. Heterodimer composed of ErbB3-and ErbB4-receptor [1]: Receptor tyrosine-protein kinase erbB-3
- rasgap: symbol S_55; in cytosol; initial 0; levels 0-1. RAS p21 protein activator also known as: Ras GTPase-activating protein 1 UniProt ID: P20936 Gene Name: RASA1 Gene ID: 5921
- cfos: symbol S_59; in cytosol; initial 0; levels 0-1. UniProt ID: P01100
- mek12: symbol S_60; in cytosol; initial 0; levels 0-1. Both MEK1 and MEK2 catalyze the same reactions; this node represents both [1]. mitogen-activated protein kinase kinase 1 UniProt ID: Q02750
- limk1: symbol S_64; in cytosol; initial 0; levels 0-1. LIM Domain Kinase 1 Uniprot ID: P53667
- cjun: symbol S_65; in cytosol; initial 0; levels 0-1. Sub unit of homo- or heterodimer protein: Ap1 UniProt ID: P05412 Recommended name: Transcription factor AP-1
- ip3: symbol S_66; in cytosol; initial 0; levels 0-1. There are three forms of IP3: Inositol-trisphosphate 3-kinase A, UniProt ID: P23677 (activated by calmodulin [3]). Inositol-trisphosphate 3-kinase B,
- grb2: symbol S_68; in cytosol; initial 0; levels 0-1. Growth factor receptor-bound protein 2 Uniprot Accession ID: Q60631

This is EGFR & ErbB Signaling (SBML model, repository KevinJChen/cellcollective).

Publication: PMID 19662154

The epidermal growth factor receptor (EGFR) signaling pathway is probably the best-studied receptor system in mammalian cells, and it also has become a popular example for employing mathematical modeling to cellular signaling networks. Dynamic models have the highest explanatory and predictive potential; however, the lack of kinetic information restricts current models of EGFR signaling to smaller sub-networks. This work aims to provide a large-scale qualitative model that comprises the main and also the side routes of EGFR/ErbB signaling and that still enables one to derive important functional properties and predictions. Using a recently introduced logical modeling framework, we first examined general topological properties and the qualitative stimulus-response behavior of the network. With species equivalence classes, we introduce a new technique for logical networks that reveals sets of nodes strongly coupled in their behavior. We also analyzed a model variant which explicitly accounts for uncertainties regarding the logical combination of signals in the model. The predictive power of this model is still high, indicating highly redundant sub-structures in the network. Finally, one key advance of this work is the introduction of new techniques for assessing high-throughput data with logical models (and their underlying interaction graph). By employing these techniques for phospho-proteomic data from primary hepatocytes and the HepG2 cell line, we demonstrate that our approach enables one to uncover inconsistencies between experimental results and our current qualitative knowledge and to generate new hypotheses and conclusions. Our results strongly suggest that the Rac/Cdc42 induced p38 and JNK cascades are independent of PI3K in both primary hepatocytes and HepG2. Furthermore, we detected that the activation of JNK in response to neuregulin follows a PI3K-dependent signaling pathway. (part 2 of 4)